Pathway: S-adenosyl-L-methionine biosynthesis
Organism: Prochlorococcus marinus (strain MIT 9211)

Class: Amino-acid biosynthesis

Sub-pathway: S-adenosyl-L-methionine from L-methionine
Step 1 of 1: S-adenosylmethionine synthase, gene metK (P9211_03451), UniProt A9BDW6, EC 2.5.1.6
  L-methionine + ATP + H2O = S-adenosyl-L-methionine + phosphate + diphosphate [RHEA:21080]
  Cofactors: Mg(2+), K(+)
  Location: Cytoplasm
  Function: Catalyzes the formation of S-adenosylmethionine (AdoMet) from methionine and ATP. The overall synthetic reaction is composed of two sequential steps, AdoMet formation and the subsequent tripolyphosphate hydrolysis which occurs prior to release of AdoMet from the enzyme.
  Evidence for the pathway: by sequence model
